Relations of Homo sapiens HMOX1 in Recon X, through Pathway Commons
Pathway Commons derived these pairs by rule from the database's reactions. Any PMIDs belong to those reactions, and may not test the pair.

HMOX1 catalyses a step that follows the step catalysed by SLC46A1 [PMID 12783778, 15226216, 15582353, 16143108, 16356137, 17156779 and 2 more].
HMOX1 catalyses a step that precedes the step catalysed by BLVRA [PMID 7656592, 7929092, 8117274, 8424666, 8631357, 9380736 and 7 more]; BLVRB [PMID 7656592, 8117274, 9380736, 10620517, 12456881, 16356137 and 3 more]; HEPH [PMID 9380736, 15692071, 16356137, 17486601, 19021540, 19452451 and 1 more].
HMOX1 controls consumption of ferroheme b [PMID 16356137].
HMOX1 controls production of biliverdin(2-) [PMID 9380736, 10467099, 16356137, 19556236]; carbon monoxide [PMID 9380736, 10467099, 11880364, 12783778, 15582353, 16356137 and 4 more]; iron(2+) [PMID 9380736, 10467099, 16356137, 19556236].